EC 3.5.1.139: guanylurea hydrolase

Reaction catalysed:
- guanylurea + H2O + 2 H(+) = guanidine + NH4(+) + CO2
Comments:
- The enzyme, characterized from a strain of the bacterium Pseudomonas mendocina, hydrolyzes guanylurea, releasing guanidine and carbamate, which decomposes spontaneously to ammonium and CO2.
Class: Hydrolases (EC 3.-.-.-) > Acting on carbon-nitrogen bonds, other than peptide bonds (EC 3.5.-.-) > In linear amides (EC 3.5.1.-)
Rhea reactions: guanylurea + H2O + 2 H(+) = guanidine + NH4(+) + CO2 (RHEA:87231)
